MNXR107633: 3'-phosphoadenylylsulfate:quercetin-3-sulfate 4'-sulfotransferase

Reaction: adenosine 3',5'-bisphosphate (MNXM1103458) + H(+) (MNXM1) + quercetin 3,4'-bissulfate (MNXM3348) = 3'-phosphoadenylyl sulfate (MNXM1104555) + quercetin 3-sulfate (MNXM1591)
Mass and charge balanced.
EC numbers: 2.8.2.27 (quercetin-3-sulfate 4'-sulfotransferase)

The same reaction in each source database:
- KEGG R02633 (3'-phosphoadenylylsulfate:quercetin-3-sulfate 4'-sulfotransferase): 3'-Phosphoadenylyl sulfate + Quercetin 3-sulfate <=> Adenosine 3',5'-bisphosphate + Quercetin 3,4'-bissulfate
- MetaCyc 2.8.2.27-RXN: quercetin 3-sulfate + 3'-phosphoadenylyl-sulfate => adenosine 3',5'-bisphosphate + H+ + quercetin-3,4'-bissulfate
- Rhea 17205: quercetin 3-sulfate + 3'-phosphoadenylyl sulfate = quercetin 3,4'-bissulfate + adenosine 3',5'-bisphosphate + H(+)
- ModelSEED rxn01908 (3'-Phosphoadenylylsulfate:quercetin-3-sulfate 4'-sulfotransferase; 3'-phosphoadenylyl-sulfate:quercetin-3-sulfate 4'-sulfotransferase; PAPS:flavonol 3-sulfate 4'-sulfotransferase; R02633; flavonol 4'-sulfotransferase; quercetin-3-sulfate 4'-sulfotransferase): 3-phosphoadenylylsulfate + Quercetin 3-sulfate = Adenosine 3-5-bisphosphate + H+ + Quercetin 3,4'-bissulfate
